Sucrose biosynthesis

Organism: Oryza sativa
Source: Plant Reactome R-OSA-1119465; GO: sucrose biosynthetic process (GO:0005986)

sucrose biosynthesis
Developed by Gramene.org

Parent pathway: Carbohydrate metabolism

Steps, following the curated links (steps without a link are placed after those that make their inputs):

Step 1: Phosphoglucomutase
Inputs: G6P
Outputs: G1P
Compartment: cytosol
Catalysed by: phosphoglucomutase, phosphoglucomutase activity (EC 5.4.2.2)
Where:
  G6P = alpha-D-glucose 6-phosphate(2-)
  G1P = alpha-D-glucose 1-phosphate(2-)
  phosphoglucomutase = any of phosphoglucomutase (Os03g0712700), phosphoglucomutase (Os10g0189100)
Follows, from another pathway: UTP--glucose-1-phosphate uridylyltransferase (in Galactose degradation II)
Next: step 2
Leads on, in another pathway, to: UTP--glucose-1-phosphate uridylyltransferase (in Galactose degradation II); alpha-D-glucose 6-phosphate <=> fructose-6-phosphate [cytosol] (in Cytosolic glycolysis); ADP-glucose pyrophosphorylase (AGPase) (in Starch biosynthesis); Glucose-1-phosphate adenylyltransferase (amyloplast) (in Starch biosynthesis)

Step 2: UTP--glucose-1-phosphate uridylyltransferase
Inputs: G1P + UTP
Outputs: PPi + UDP-Glc
Compartment: cytosol
Catalysed by: UTP--glucose-1-phosphate uridylyltransferase, UTP:glucose-1-phosphate uridylyltransferase activity (EC 2.7.7.9)
Alpha-D-glucose 1-phosphate is converted to UDP-D-glucose by enzymatic activity of UTP--glucose-1-phosphate uridylyltransferase.
Where:
  UDP-Glc = UDP-alpha-D-glucose(2-)
  UTP--glucose-1-phosphate uridylyltransferase = any of UTP--glucose-1-phosphate uridylyltransferase (LOC_OS01G15910.1), UTP--glucose-1-phosphate uridylyltransferase (LOC_OS09G38030.1) (UGP)

Step 3: Sucrose-phosphate synthase
Inputs: UDP-Glc + Fru(6)P
Outputs: UDP + sucrose-6-phosphate
Compartment: cytosol
Catalysed by: sucrose-phosphate synthase, sucrose-phosphate synthase activity (EC 2.4.1.14)
UDP-D-glucose is converted to sucrose-6-phosphate by enzymatic activity of sucrose-phosphate synthase.
Where:
  Fru(6)P = beta-D-fructofuranose 6-phosphate(2-)
  sucrose-6-phosphate = sucrose 6(F)-phosphate
  sucrose-phosphate synthase = any of sucrose-phosphate synthase (LOC_OS11G12810.1) (SPS5), sucrose-phosphate synthase (LOC_OS08G20660.1) (SPS4), sucrose-phosphate synthase (LOC_OS06G43630.1) (SPS3), sucrose-phosphate synthase (LOC_OS02G09170.1) (SPS2), sucrose-phosphate synthase (LOC_OS01G69030.1) (SPS1)
Follows, from another pathway: UTP--glucose-1-phosphate uridylyltransferase (in Galactose degradation II)
Next: step 4

Step 4: Sucrose-phosphatase
Inputs: H2O + sucrose-6-phosphate
Outputs: Pi + Suc
Compartment: cytosol
Catalysed by: sucrose-phosphatase, sucrose-phosphate phosphatase activity (EC 3.1.3.24)
Sucrose-6-phosphate is converted to sucrose by enzymatic activity of sucrose-phosphatase.
Where:
  Suc = sucrose
  sucrose-phosphatase = any of sucrose-phosphatase (LOC_OS01G27880.1) (SPP1), sucrose-phosphatase (LOC_OS02G05030.1) (SPP2), sucrose-phosphatase (LOC_OS05G05270.1) (SPP3)

Step 5: Sucrose synthase
Inputs: Fru + UDP-Glc
Outputs: Suc + UDP
Compartment: cytosol
Catalysed by: sucrose synthase, sucrose synthase activity (EC 2.4.1.13)
UDP-D-glucose is converted to sucrose by enzymatic activity of sucrose synthase.
Where:
  Fru = D-fructose
  sucrose synthase = any of sucrose synthase (LOC_OS07G42490.1) (SUS3), sucrose synthase (LOC_OS04G24430.1) (SUS5), sucrose synthase (LOC_OS02G58480.1) (SUS6), sucrose synthase (LOC_OS04G17650.1) (SUS7), sucrose synthase (LOC_OS03G22120.1) (SUS4), sucrose synthase (LOC_OS03G28330.1) (SUS1), sucrose synthase (LOC_OS06G09450.1) (SUS2)
Follows, from another pathway: UDP-glucose 4-epimerase (in Galactose degradation II); UTP--glucose-1-phosphate uridylyltransferase (in Galactose degradation II)
Leads on, in another pathway, to: UTP--glucose-1-phosphate uridylyltransferase (in Galactose degradation II)

Step 6: Glucose-6 phosphate 1-epimerase
Inputs: G6P
Outputs: beta-D-glucose-6-phosphate
Compartment: cytosol
Spontaneous conversion of alpha-D-glucose 6-phosphate to beta-D-glucose-6-phosphate.
Follows, from another pathway: alpha-D-glucose + ATP => alpha-D-glucose 6-phosphate + ADP [cytosol] (in Cytosolic glycolysis)

Genes (19): LOC_OS01G15910, Os03g0712700, Os10g0189100, SPP1, SPP2, SPP3, SPS1, SPS2, SPS3, SPS4, SPS5, SUS1, SUS2, SUS3, SUS4, SUS5, SUS6, SUS7, UGP